MNXR177447: RXN-9203.c

Reaction: 4-(1-methylpyrrolidin-2-yl)-3-oxobutanoate (MNXM10153) + Methylated-methyl-acceptors (MNXM730257) = 4-(1-methyl-2-pyrrolidinyl)-3-oxobutanoate methyl ester (MNXM8139) + a demethylated methyl acceptor (MNXM96057)
Not balanced or not checked.
Compounds:
- 4-(1-methylpyrrolidin-2-yl)-3-oxobutanoate (MNXM10153; chebi:234325), C9H15NO3, charge 0, SMILES C[NH+]1CCCC1CC(=O)CC(=O)[O-]
- Methylated-methyl-acceptors (MNXM730257; seedM:cpd27518), CH3*, charge 0, SMILES [*]C([H])([H])[H]
- 4-(1-methyl-2-pyrrolidinyl)-3-oxobutanoate methyl ester (MNXM8139; metacycM:CPD-9773), C10H18NO3, charge 1, SMILES COC(=O)CC(=O)CC1CCC[NH+]1C
- a demethylated methyl acceptor (MNXM96057; metacycM:Demethylated-methyl-acceptors), H4*, charge 0, SMILES [H][*]([H])([H])[H]

The same reaction in each source database:
- ModelSEED rxn25444 (RXN-9203.c): H+ + 4-(1-methyl-2-pyrrolidinyl)-3-oxobutanoate + Methylated-methyl-acceptors = 4-(1-methyl-2-pyrrolidinyl)-3-oxobutanoate methyl ester + Demethylated-methyl-acceptors
